Pathway figure: Weak Base-Promoted Lactamization under Microwave Irradiation: Synthesis of Quinolin-2(1H)-ones and Phenanthridin-6(5H)-ones
Paper: Weak Base-Promoted Lactamization under Microwave Irradiation: Synthesis of Quinolin-2(1H)-ones and Phenanthridin-6(5H)-ones. Pham Duy Quang Dao, et al. ACS Omega. 2018 Sep 30;3(9):12114-12121. PMC6645425, S3

Caption: . Reaction Pathway.
